HDAC5: innate immunity interactions
Curated in InnateDB. Organism: Homo sapiens.

Dnajb6 physically associates with HDAC5 (physical association). anti tag coimmunoprecipitation, fibroblast, kidney, PMID 16260608